Organism: Desulfovibrio vulgaris str. Miyazaki F
Source: RegPrecise 3
Regulator type: RNA regulatory element
Size: 1 genes in 1 operons
Method: comparative genomics reconstruction; positions are relative to the first gene's start codon

Regulated operons:
Operon COG0530
  Element: CAAGGGGAGTAGCCA... at -185 (score 48.7)
  COG0530 (DvMF_1109): Sodium/calcium exchanger family protein, COG0530

Regulon: yybP-ykoY regulon
Regulator family: RF00080
Regulog: yybP-ykoY - Desulfovibrionales
